MNXR105105: UDP-glucuronosyltransferase 1-10 precursor, microsomal

Reaction: UDP (MNXM1102128) + 5alpha-Dihydrotestosterone glucuronide (MNXM8181) = UDP-alpha-D-glucuronate (MNXM1104890) + 17beta-hydroxy-5alpha-androstan-3-one (MNXM730284)
Mass and charge balanced.
Compounds:
- UDP (MNXM1102128; chebi:58223), C9H11N2O12P2, charge -3, SMILES O=C1C=CN([C@@H]2O[C@H](COP(=O)([O-])OP(=O)([O-])[O-])[C@@H](O)[C@H]2O)C(=O)N1
- 5alpha-Dihydrotestosterone glucuronide (MNXM8181; biggM:5adtststeroneglc), C25H38O8, charge 0, SMILES C[C@]12CCC(=O)C[C@@H]1CC[C@@H]1[C@H]2CC[C@]2(C)[C@@H](O[C@@H]3O[C@H](C(=O)O)[C@@H](O)[C@H](O)[C@H]3O)CC[C@@H]12
- UDP-alpha-D-glucuronate (MNXM1104890; chebi:58052), C15H19N2O18P2, charge -3, SMILES O=C1C=CN([C@@H]2O[C@H](COP(=O)([O-])OP(=O)([O-])O[C@H]3O[C@H](C(=O)[O-])[C@@H](O)[C@H](O)[C@H]3O)[C@@H](O)[C@H]2O)C(=O)N1
- 17beta-hydroxy-5alpha-androstan-3-one (MNXM730284; chebi:16330), C19H30O2, charge 0, SMILES C[C@]12CCC(=O)C[C@@H]1CC[C@@H]1[C@@H]2CC[C@]2(C)[C@@H](O)CC[C@@H]12

The same reaction in each source database:
- BiGG UGT1A9r (UDP-glucuronosyltransferase 1-10 precursor, microsomal): 5alpha-Dihydrotestosterone glucuronide + UDP C9H11N2O12P2 = 5alpha-Dihydrotestosterone + UDP-D-glucuronate
